NEK6 (NIMA related kinase 6)
Homo sapiens, PhosphoSitePlus regulatory sites

Protein type: EC 2.7.11.1; KINASE; Kinase, protein; Protein kinase, Other; Protein kinase, Ser/Thr (non-receptor)
UniProt: Q9HC98

Modified sites with a known effect (3):
- Y108 phosphorylation: NHPNIIKyLDSFIED | domain Pkinase | function: enzymatic activity, inhibited | PMID 19941817
- S206 phosphorylation: SETTAAHsLVGTPYY | domain Pkinase | function: activity, induced; enzymatic activity, induced | process: cell growth, induced | PMID 12840024; 20595392
- T210 phosphorylation: AAHSLVGtPYYMSPE | domain Pkinase | function: enzymatic activity, induced | process: cell growth, induced | PMID 20595392
